RHEA:78515: a 5'-end (5'-triphosphoguanosine)-ribonucleoside in snoRNA + S-adenosyl-L-methionine = a 5'-end (N(7)-methyl 5'-triphosphoguanosine)-ribonucleoside in snoRNA + S-adenosyl-L-homocysteine

Left side:
- a 5'-end (5'-triphosphoguanosine)-ribonucleoside in snoRNA: GENERIC:19099; reactive part a 5'-(5'-triphosphoguanosine)-ribonucleoside residue (CHEBI:167617)
- S-adenosyl-L-methionine [S-adenosyl-L-methionine zwitterion]: CHEBI:59789; formula C15H23N6O5S, charge 1; SMILES C[S+](CC[C@H]([NH3+])C(=O)[O-])C[C@H]1O[C@@H](n2cnc3c(N)ncnc32)[C@H](O)[C@@H]1O
Right side:
- a 5'-end (N(7)-methyl 5'-triphosphoguanosine)-ribonucleoside in snoRNA: GENERIC:19086; reactive part a 5'-(N(7)-methyl 5'-triphosphoguanosine)-ribonucleoside residue (CHEBI:156461)
- S-adenosyl-L-homocysteine [S-adenosyl-L-homocysteine zwitterion]: CHEBI:57856; formula C14H20N6O5S, charge 0; SMILES Nc1ncnc2c1ncn2[C@@H]1O[C@H](CSCC[C@H]([NH3+])C(=O)[O-])[C@@H](O)[C@H]1O
Reaction SMILES (left to right): *O[C@H]1[C@@H](O)[C@H](*)O[C@@H]1COP(=O)([O-])OP(=O)([O-])OP(=O)([O-])OC[C@H]1O[C@@H](N2C=NC3=C2N=C(N)NC3=O)[C@H](O)[C@@H]1O.C[S+](CC[C@H]([NH3+])C(=O)[O-])C[C@H]1O[C@@H](N2C=NC3=C2N=CN=C3N)[C@H](O)[C@@H]1O>>*O[C@H]1[C@@H](O)[C@H](*)O[C@@H]1COP(=O)([O-])OP(=O)([O-])OP(=O)([O-])OC[C@H]1O[C@@H](N2C=[N+](C)C3=C2N=C(N)NC3=O)[C@H](O)[C@@H]1O.NC1=NC=NC2=C1N=CN2[C@@H]1O[C@H](CSCC[C@H]([NH3+])C(=O)[O-])[C@@H](O)[C@H]1O
Status: approved, chemically balanced.

Literature: PMID:15590684
